Nitrogen Metabolism

ModelSEED model template for mycobacteria. Each reaction is followed by the functional roles that bring it into a model.

H2O + Acetamide => NH3 + Acetate (rxn00231; conditional)
  requires: Aliphatic amidase amiE (EC 3.5.1.4)
ATP + NH3 + Undecaprenyl-diphospho-N-acetylmuramoyl-(N-acetylglucosamine)-L-alanyl-D-glutamyl-L-lysyl-D-alanyl-D-alanine => ADP + Phosphate + H+ + Undecaprenyl-diphospho-N-acetylmuramoyl-(N-acetylglucosamine)-L-alanyl-D-glutaminyl-L-lysyl-D-alanyl-D-alanine (rxn03406; conditional)
  requires: Glutamine synthetase type I (EC 6.3.1.2)
ATP + NH3 + Undecaprenyl-diphospho-N-acetylmuramoyl--N-acetylglucosamine-L-ala-D-glu-meso-2-6-diaminopimeloyl-D-ala-D-ala => ADP + Phosphate + H+ + Undecaprenyl-diphospho-N-acetylmuramoyl-(N-acetylglucosamine)-L-alanyl-D-glutaminyl-meso-2,6-diaminopimeloyl-D-alanyl-D-alanine (rxn03409; conditional)
  requires: Glutamine synthetase type I (EC 6.3.1.2)
H2O + Cyanate => Carbamate (rxn05063; conditional)
  requires: Cyanate hydratase (EC 4.2.1.104)
NH3 [outside] <=> NH3 [inside] (rxn05466; conditional)
  requires: Ammonium transporter
Quinol + 2 NO <=> H2O + Chinone + Nitrous oxide (rxn11932; conditional)
  requires: Nitric-oxide reductase (EC 1.7.99.7), quinol-dependent
NADH + H+ + Nitrous oxide => H2O + NAD + N2 (rxn11937; conditional)
  requires: Nitrous-oxide reductase (EC 1.7.99.6)
H+ [outside] + Nitrite [outside] <=> H+ [inside] + Nitrite [inside] (rxn05625; conditional)
  requires: formate/nitrite transporter family protein OR Nitrate/nitrite transporter OR Formate/nitrite family of transporters
H+ [outside] + Nitrate [outside] <=> H+ [inside] + Nitrate [inside] (rxn05627; conditional)
  requires: Nitrate/nitrite transporter
Urea [outside] <=> Urea [inside] (rxn05667; conditional)
  requires: Eukaryotic-type low-affinity urea transporter OR Urea channel UreI